MNXR196500: D-lyxose ketol-isomerase

Reaction: alpha-D-lyxopyranose = D-xylulose
Mass and charge balanced.
Compounds:
- alpha-D-lyxopyranose (MNXM1368631; chebi:28543), C5H10O5, charge 0, SMILES O[C@@H]1[C@H](O)[C@@H](O)OC[C@H]1O
- D-xylulose (MNXM1371292; chebi:17140), C5H10O5, charge 0, SMILES O=C(CO)[C@@H](O)[C@H](O)CO
EC numbers: 5.3.1.15 (D-lyxose ketol-isomerase)

The same reaction in each source database:
- MetaCyc D-LYXOSE-KETOL-ISOMERASE-RXN: alpha-D-lyxopyranose = D-xylulose
